SUZ12 (suppressor of zeste 12 homolog (Drosophila))
Signalling relations curated in SPIKE. Organism: Homo sapiens.

- Member of: PRC2-Ezh1 (complex); PRC2 (complex)
- Upstream: PHF1 activates (+) the regulation of H3 by PRC2 by mrna stability, acting on SUZ12 [Sarma 2008, PMID 18285464]